6-oxocamphor hydrolase
Rhea reaction RHEA:33415

Enzyme classification: EC 3.7.1.18, 6-oxocamphor hydrolase
Equation: bornane-2,6-dione + H2O = [(1S)-4-hydroxy-2,2,3-trimethylcyclopent-3-enyl]acetate + H(+)
Left side:
- bornane-2,6-dione: CHEBI:64893; formula C10H14O2, charge 0; SMILES CC12C(=O)CC(CC1=O)C2(C)C
- H2O [water]: CHEBI:15377; formula H2O, charge 0; SMILES O
Right side:
- [(1S)-4-hydroxy-2,2,3-trimethylcyclopent-3-enyl]acetate: CHEBI:64894; formula C10H15O3, charge -1; SMILES CC1=C(O)C[C@@H](CC(=O)[O-])C1(C)C
- H(+) [hydron]: CHEBI:15378; formula H, charge 1; SMILES [H+]
Reaction SMILES (left to right): CC12C(=O)CC(CC1=O)C2(C)C.[H]O[H]>>CC1=C(O)C[C@@H](CC(=O)[O-])C1(C)C.[H+]
Status: approved, chemically balanced.
Cross-references: KEGG R10051; MetaCyc RXN-13332

Enzymes curated in Swiss-Prot (1 proteins, 1 organisms):
- Rhodococcus sp: camK, 6-oxocamphor hydrolase (Q93TU6; experimental; PMID:11278926)

Literature: PMID:11278926, PMID:15138275
